Drug: Taletrectinib adipate (JAN/USAN)
KEGG drug D12364
Also called: Ibtrozi (TN)

Properties:
- Formula: C23H24FN5O. C6H10O4
- Exact mass: 551.2544
- Mol weight: 551.61

Efficacy:
- Antineoplastic, Tyrosine kinase inhibitor

Diseases:
- Non-small cell lung cancer (ROS1 positive)

Targets:
- ROS1
- NTRK

Pathways of the targets:
- PI3K-Akt signaling pathway (hsa04151)
- Neurotrophin signaling pathway (hsa04722)
- Pathways in cancer (hsa05200)

Metabolism:
- Enzyme: CYP3A; CYP2C8, CYP2C9

Class:
- Antineoplastic
- DG01918  Tyrosine kinase inhibitor
- Metabolizing enzyme substrate
- DG02918  CYP2C8 substrate
- DG01642  CYP2C9 substrate
- DG01633  CYP3A/CYP3A4 substrate

Classification:
- Therapeutic category of drugs in Japan > 4  Agents affecting cellular function > 42  Antineoplastics > 429  Miscellaneous > 4291  Other Antitumors
- Drug groups > Antineoplastic > DG01918  Tyrosine kinase inhibitor > DG03226  Taletrectinib
- Drug groups > Metabolizing enzyme substrate > DG02918  CYP2C8 substrate > DG03226  Taletrectinib
- Drug groups > Metabolizing enzyme substrate > DG01642  CYP2C9 substrate > DG03226  Taletrectinib
- Drug groups > Metabolizing enzyme substrate > DG01633  CYP3A/CYP3A4 substrate > DG03226  Taletrectinib
- Target-based classification of drugs > Protein kinases > Receptor tyrosine kinases (RTK) > INSR family > ROS1
- Target-based classification of drugs > Protein kinases > Receptor tyrosine kinases (RTK) > TRK family > NTRK
- New drug approvals in the USA [br08319.html] > New molecular entities and new therapeutic biological products
- New drug approvals in Japan [br08318.html] > Drugs with new active ingredients
- New drug approvals in the USA, Europe and Japan [br08328.html] > Approval dates by FDA, EMA and PMDA
- Drug metabolizing enzymes and transporters [br08309.html] > Drug metabolizing enzymes
- Pharmacogenomic biomarkers [br08341.html] > Somatic variations in targeted cancer therapies

Comment:
- Therapeutic category: 4291
- Chemical structure group: DG03226
- Product (DG03226): D12364<US>

Cross-references:
- CAS: 1505515-69-4
- PubChem: 497620777
